A mathematical model
Converted automatically from a diagram. The converter did not recognize some arrows, so a reaction below may stand for an inhibition or another kind of link.


Species
- PGE2: symbol species_0; initial 0
- Glycerophospholipids: symbol species_1; initial 0; CHEBI:37739
- PTGR1: symbol species_2; initial 0; Ensembl ENSG00000106853. Homology Mapping from Mus musculus to Homo sapiens: Original ID = L:67103
- TBXAS1: symbol species_3; initial 0; Ensembl ENSG00000059377. Homology Mapping from Mus musculus to Homo sapiens: Original ID = L:21391
- 15-keto-PGD2: symbol species_4; initial 0
- 15-deoxy-PGA2: symbol species_5; initial 0
- PTGS1: symbol species_6; initial 0; Ensembl ENSG00000095303. AKA COX-1 Homology Mapping from Mus musculus to Homo sapiens: Original ID = L:19224
- Txdh: symbol species_7; initial 0
- PLA2G6: symbol species_8; initial 0; Ensembl ENSG00000184381. Homology Mapping from Mus musculus to Homo sapiens: Original ID = L:53357
- CYP4A11: symbol species_9; initial 0; Ensembl ENSG00000187048. Homology Mapping from Mus musculus to Homo sapiens: Original ID = L:13117
- HPGD: symbol species_10; initial 0; Ensembl ENSG00000164120. Homology Mapping from Mus musculus to Homo sapiens: Original ID = L:15446
- PRXL2B: symbol species_11; initial 0; Ensembl ENSG00000157870. AKA Prxl2b Homology Mapping from Mus musculus to Homo sapiens: Original ID = S:Q9DB60
- ACOX1: symbol species_12; initial 0; Ensembl ENSG00000161533. Homology Mapping from Mus musculus to Homo sapiens: Original ID = L:11430
- PTGES: symbol species_13; initial 0; Ensembl ENSG00000148344. Homology Mapping from Mus musculus to Homo sapiens: Original ID = L:64292
- 15-keto-PGF2a: symbol species_14; initial 0
- Dinor-PGD2: symbol species_15; initial 0
- c2d3a: symbol species_16; initial 0
- PPAR gamma: symbol species_17; initial 0; UniProt P37231 PPARG. AKA Peroxisome proliferator-activated receptor gamma
- CYP4A22: symbol species_18; initial 0; Ensembl ENSG00000162365. Homology Mapping from Mus musculus to Homo sapiens: Original ID = L:13118
- delta-12-PGJ2: symbol species_19; initial 0
- PTGIR: symbol species_20; initial 0; Ensembl ENSG00000160013. AKA Prostacyclin receptor, prostaglandin I2 receptor or just IP [https://en.wikipedia.org/wiki/Prostacyclin_receptor] Homology Mapping from Mus musculus to Homo sapiens: Original ID = S:P43252
- Arachidonic acid: symbol species_21; initial 0
- ACOX3: symbol species_22; initial 0; Ensembl ENSG00000087008. Homology Mapping from Mus musculus to Homo sapiens: Original ID = L:80911
- AKR1B1: symbol species_23; initial 0; Ensembl ENSG00000085662. Homology Mapping from Mus musculus to Homo sapiens: Original ID = L:11677
- Tetranor-PGD2: symbol species_24; initial 0
- PGB2: symbol species_25; initial 0
- 15-keto-PGE2: symbol species_26; initial 0
- PTGDR2: symbol species_27; initial 0; Ensembl ENSG00000183134. AKA Prostaglandin D2 receptor 2 (DP2 or CRTH2) [https://en.wikipedia.org/wiki/Prostaglandin_DP2_receptor] Homology Mapping from Mus musculus to Homo sapiens: Original ID = S:Q9Z2J6
- ACAA1: symbol species_28; initial 0; Ensembl ENSG00000060971. Homology Mapping from Mus musculus to Homo sapiens: Original ID = L:113868
- 15-deoxy-delta-12-PGD2: symbol species_29; initial 0
- PLA2G4A: symbol species_30; initial 0; Ensembl ENSG00000116711. Homology Mapping from Mus musculus to Homo sapiens: Original ID = L:18783
- PTGS2: symbol species_31; initial 0; Ensembl ENSG00000073756. AKA COX-2 Homology Mapping from Mus musculus to Homo sapiens: Original ID = L:19225
- PGF2a: symbol species_32; initial 0
- PTGFR: symbol species_33; initial 0; Ensembl ENSG00000122420. AKA Prostaglandin F receptor (FP) [https://en.wikipedia.org/wiki/Prostaglandin_F_receptor] Homology Mapping from Mus musculus to Homo sapiens: Original ID = S:P43117
- 13,14-dihydro-
15-keto-PGE2: symbol species_34; initial 0
- EHHADH: symbol species_35; initial 0; Ensembl ENSG00000113790. Homology Mapping from Mus musculus to Homo sapiens: Original ID = L:74147
- ACOX2: symbol species_36; initial 0; Ensembl ENSG00000168306. Homology Mapping from Mus musculus to Homo sapiens: Original ID = L:93732
- PTGDR: symbol species_37; initial 0; Ensembl ENSG00000168229. AKA Prostaglandin D2 receptor 1 (DP1) [https://en.wikipedia.org/wiki/Prostaglandin_DP1_receptor] Homology Mapping from Mus musculus to Homo sapiens: Original ID = S:P70263
- PGG2: symbol species_38; initial 0
- TXA2: symbol species_39; initial 0
- 15(R)-HETE: symbol species_40; initial 0
- 13,14-dihydro-
15-keto-PGF2a: symbol species_41; initial 0
- PGA2: symbol species_42; initial 0
- PTGDS: symbol species_43; initial 0; Ensembl ENSG00000107317. Homology Mapping from Mus musculus to Homo sapiens: Original ID = L:19215
- 11-HETE: symbol species_44; initial 0
- 20-hydroxy-PGE2: symbol species_45; initial 0
- Tetranor-PGF2a: symbol species_46; initial 0
- PPARD: symbol species_47; initial 0; Ensembl ENSG00000112033. AKA Peroxisome proliferator-activated receptor delta Homology Mapping from Mus musculus to Homo sapiens: Original ID = S:P35396
- 6-keto-PGF1alpha: symbol species_48; initial 0
- Tetranor-PGE2: symbol species_49; initial 0
- Dinor-PGE2: symbol species_50; initial 0
- CYP4A22: symbol species_51; initial 0; Ensembl ENSG00000162365. Homology Mapping from Mus musculus to Homo sapiens: Original ID = L:277753
- CYP4F12: symbol species_52; initial 0; Ensembl ENSG00000186204. Homology Mapping from Mus musculus to Homo sapiens: Original ID = L:64385
- PLA2G4B: symbol species_53; initial 0; Ensembl ENSG00000243708. Homology Mapping from Mus musculus to Homo sapiens: Original ID = L:211429
- f76c0: symbol species_54; initial 0
- 20-hydroxy-PGF2a: symbol species_55; initial 0
- cf809: symbol species_56; initial 0
- 15(S)-HETE: symbol species_57; initial 0
- PGD2: symbol species_58; initial 0
- cb0c8: symbol species_59; initial 0
- 20-hydroxy-PGD2: symbol species_60; initial 0
- PTGR2: symbol species_61; initial 0; Ensembl ENSG00000140043. Homology Mapping from Mus musculus to Homo sapiens: Original ID = L:77219
- cb047: symbol species_62; initial 0
- AAS: symbol species_63; initial 0
- PLA2G5: symbol species_64; initial 0; Ensembl ENSG00000127472. Homology Mapping from Mus musculus to Homo sapiens: Original ID = L:18784
- HPGD: symbol species_65; initial 0; Ensembl ENSG00000164120. Homology Mapping from Mus musculus to Homo sapiens: Original ID = L:15446
- f5f4f: symbol species_66; initial 0
- 15-deoxy-delta-12-PGJ2: symbol species_67; initial 0
- PTGIS: symbol species_68; initial 0; Ensembl ENSG00000124212. Homology Mapping from Mus musculus to Homo sapiens: Original ID = L:19223
- PTGS1: symbol species_69; initial 0; Ensembl ENSG00000095303. Homology Mapping from Mus musculus to Homo sapiens: Original ID = S:P22437
- 11-dehydro-TXB2: symbol species_70; initial 0
- 6-keto-PGE1: symbol species_71; initial 0
- PTGS1: symbol species_72; initial 0; Ensembl ENSG00000095303. Homology Mapping from Mus musculus to Homo sapiens: Original ID = S:P22437
- PGJ2: symbol species_73; initial 0
- PGH2: symbol species_74; initial 0
- TBXA2R: symbol species_75; initial 0; Ensembl ENSG00000006638. AKA thromboxane receptor (TP) also known as the prostanoid TP receptor [https://en.wikipedia.org/wiki/Thromboxane_receptor] Homology Mapping from Mus musculus to Homo sapiens: Original ID = S:P30987
- 12S-HHTrE: symbol species_76; initial 0
- aafa2: symbol species_77; initial 0
- CYP4F2: symbol species_78; initial 0; Ensembl ENSG00000186115. Homology Mapping from Mus musculus to Homo sapiens: Original ID = L:72054
- 13,14-dihydro-
15-keto-PGD2: symbol species_79; initial 0
- PGI2: symbol species_80; initial 0
- AAS: symbol species_81; initial 0
- Dinor-PGF2a: symbol species_82; initial 0
- TXB2: symbol species_83; initial 0

Reactions
1. id79e71df4 (biochemical reaction): PGH2 => PGD2
   catalyst: PTGDS
2. id2084a0d4 (biochemical reaction): 6-keto-PGF1alpha => 6-keto-PGE1
3. b0079: PTGDS => PRXL2B
   PMID 26139350
4. id17493fc8 (biochemical reaction): PGE2 => Dinor-PGE2
   catalyst: f76c0
5. id183c3ff1 (biochemical reaction): PGE2 => 15-keto-PGE2
   catalyst: HPGD (species_10)
   PMID 26139350
6. idb351a4f6 (biochemical reaction): PGI2 => 6-keto-PGF1alpha
7. e8231: PGI2 => PTGIR
   PMID 26139350
8. c5e68 (biochemical reaction): Arachidonic acid => 15(S)-HETE
   catalyst: c2d3a
   PMID 18761324
9. id4ae4043f (biochemical reaction): PGH2 => TXA2
   catalyst: TBXAS1
   PMID 26139350
10. id9cb068ea (biochemical reaction): PGE2 => PGA2
11. idc277cf5a (biochemical reaction): delta-12-PGJ2 => 15-deoxy-delta-12-PGJ2
12. b32aa: 15-deoxy-delta-12-PGD2 => PPAR gamma
   PMID 26139350
13. id23e28d87 (biochemical reaction): PGH2 => PGI2
   catalyst: PTGIS
   PMID 26139350
14. idd015d400 (biochemical reaction): TXB2 => 11-dehydro-TXB2
   catalyst: Txdh
15. idd5c83238 (biochemical reaction): PGA2 => PGB2
16. id963d96f2 (biochemical reaction): 15-keto-PGF2a => 13,14-dihydro-
15-keto-PGF2a
17. ida9533e87 (biochemical reaction): 15-keto-PGD2 => 13,14-dihydro-
15-keto-PGD2
   catalyst: cb0c8
18. id9de1618e (biochemical reaction): PGE2 => 20-hydroxy-PGE2
   catalyst: f5f4f
19. d64e5: 15-keto-PGE2 => PPAR gamma
   PMID 26139350
20. id52bb3434 (biochemical reaction): Dinor-PGE2 => Tetranor-PGE2
   catalyst: f76c0
21. id20f92f02 (biochemical reaction): PGD2 => 15-keto-PGD2
   catalyst: HPGD (species_10)
22. e2028 (biochemical reaction): PGG2 => PGH2
   catalyst: cb047
23. ce8f6 (biochemical reaction): PGJ2 => delta-12-PGJ2
24. ca4ec: PGF2a => PTGFR
   PMID 26139350
25. id22efb23a (biochemical reaction): PGH2 => 12S-HHTrE
   catalyst: TBXAS1
26. iddc51d1f6 (biochemical reaction): PGF2a => 15-keto-PGF2a
   catalyst: HPGD (species_65)
27. id3d54aa11 (biochemical reaction): PGF2a => Dinor-PGF2a
   catalyst: f76c0
28. idc3b35599 (biochemical reaction): PGF2a => 20-hydroxy-PGF2a
   catalyst: f5f4f
29. dcea1 (biochemical reaction): PGH2 => PGE2
   catalyst: PTGES
   PMID 26139350
30. ff048: PGD2 => PTGDR2
   PMID 26139350
31. idf7c49bb7 (biochemical reaction): 15-keto-PGE2 => 13,14-dihydro-
15-keto-PGE2
   catalyst: cb0c8
32. id5d8d94ec (biochemical reaction): PGH2 => PGF2a
   catalyst: PRXL2B
   PMID 26139350
33. idae2687e4 (biochemical reaction): PGD2 => 20-hydroxy-PGD2
   catalyst: f5f4f
34. id6d6fe4f2: PTGES => PRXL2B
   PMID 26139350
35. idd10f2fb0 (biochemical reaction): PGA2 => 15-deoxy-PGA2
36. iddd37785f (biochemical reaction): Dinor-PGD2 => Tetranor-PGD2
   catalyst: f76c0
37. idc61b67cd (biochemical reaction): TXA2 => TXB2
38. id78fe73b6 (biochemical reaction): PGD2 => PGJ2
39. c6ec2 (biochemical reaction): Arachidonic acid => 11-HETE
   catalysts: aafa2, cb047
   PMID 18761324
40. c9007 (biochemical reaction): PGH2 => PGF2a
   catalyst: AKR1B1
41. b37b6 (biochemical reaction): PGD2 => 15-deoxy-delta-12-PGD2
   PMID 26139350
42. id1fb88c8e (biochemical reaction): Dinor-PGF2a => Tetranor-PGF2a
   catalyst: f76c0
43. a9c10: PGD2 => PTGDR
   PMID 26139350
44. a6af9: TXA2 => TBXA2R
   PMID 26139350
45. bdd19 (biochemical reaction): Arachidonic acid => PGG2
   catalyst: cb047
46. idd6637579 (biochemical reaction): Glycerophospholipids => Arachidonic acid
   catalyst: cf809
47. id7dfb4eb4 (biochemical reaction): Arachidonic acid => 15(R)-HETE
   catalyst: c2d3a
   PMID 18761324
48. idbc642d05: PGI2 => PPARD
   PMID 26139350
49. idb5178a6 (biochemical reaction): PGD2 => Dinor-PGD2
   catalyst: f76c0

This is WP4719 (SBML model, repository egonw/lipidmaps-wp-curation).

Publication: PMID 20923771

This pathway is inspired by the Lipidmaps>Eicosanoids Pathway expended pathway display [https://lipidmaps.org/pathway/pathways_maps] and extended with the top left side of Figure 1 from Dennis and Norris (2015 [https://www.ncbi.nlm.nih.gov/pubmed/26139350]). Eicosanoids are a large group of compounds metabolised from arachidonic acid (AA), either via cyclooxygenases (COX)[https://www.wikipathways.org/index.php/Pathway:WP4347], lipooxygenases(LOX)[https://www.wikipathways.org/index.php/Pathway:WP4348], or cytochrome P450 monooxygenases (CYP)[https://www.wikipathways.org/index.php/Pathway:WP4349]. This pathway visualises the first route, via COX, where additonal colours have been used to visualise which conversions are being performed by the same enzymes. Green and orange boxes represent receptors, where the orange colour depicts peroxisome-proliferator activating receptors (PPARs) potentially activated by the eicosanoids. This pathway was inferred from Mus musculus pathway [WP4347_106328.gpml] with a 87.0% conversion rate. New PW, homology converted
[STIMULATION:d64e5] Invalid interaction type. [STIMULATION:id6d6fe4f2] Invalid interaction type. [STIMULATION:e8231] Invalid interaction type. [STIMULATION:ca4ec] Invalid interaction type. [STIMULATION:a9c10] Invalid interaction type. [STIMULATION:ff048] Invalid interaction type. [STIMULATION:b0079] Invalid interaction type. [STIMULATION:b32aa] Invalid interaction type. [STIMULATION:idbc642d05] Invalid interaction type. [STIMULATION:a6af9] Invalid interaction type. [-:-] Miriam data (PUBMED: 18761324) for id7dfb4eb4 already exists. Ignoring... [-:-] Miriam data (PUBMED: 26139350) for id183c3ff1 already exists. Ignoring... [-:-] Miriam data (PUBMED: 26139350) for id4ae4043f already exists. Ignoring... [-:-] Miriam data (PUBMED: 18761324) for c5e68 already exists. Ignoring... [Complex:bb972] Empty element is invalid [Complex:e0e59] Empty element is invalid [Complex:b7ef2] Empty element is invalid [Complex:f727c] Empty element is invalid [Complex:f2bee] Empty element is invalid [Complex:cb508] Empty element is invalid